Pathway: fatty acid metabolism
Organism: Macaca fascicularis (Crab-eating macaque) (Cynomolgus monkey)

Class: Lipid metabolism

Member: Cytochrome P450 1A1, gene CYP1A1, UniProt P33616, EC 1.14.14.1, 4.2.1.152
  an alcohol + oxidized [NADPH--hemoprotein reductase] + H2O + H(+) => an organic molecule + reduced [NADPH--hemoprotein reductase] + O2 [RHEA:17149]
  estrone + reduced [NADPH--hemoprotein reductase] + O2 => 2-hydroxyestrone + oxidized [NADPH--hemoprotein reductase] + H2O + H(+) [RHEA:47208]
  estrone + reduced [NADPH--hemoprotein reductase] + O2 => 4-hydroxyestrone + oxidized [NADPH--hemoprotein reductase] + H2O + H(+) [RHEA:47292]
  estrone + reduced [NADPH--hemoprotein reductase] + O2 => 6alpha-hydroxyestrone + oxidized [NADPH--hemoprotein reductase] + H2O + H(+) [RHEA:47308]
  estrone + reduced [NADPH--hemoprotein reductase] + O2 => 15alpha-hydroxyestrone + oxidized [NADPH--hemoprotein reductase] + H2O + H(+) [RHEA:47312]
  estrone + reduced [NADPH--hemoprotein reductase] + O2 => 16alpha-hydroxyestrone + oxidized [NADPH--hemoprotein reductase] + H2O + H(+) [RHEA:47204]
  17beta-estradiol + reduced [NADPH--hemoprotein reductase] + O2 => 2-hydroxy-17beta-estradiol + oxidized [NADPH--hemoprotein reductase] + H2O + H(+) [RHEA:47212]
  17beta-estradiol + reduced [NADPH--hemoprotein reductase] + O2 => 4-hydroxy-17beta-estradiol + oxidized [NADPH--hemoprotein reductase] + H2O + H(+) [RHEA:47280]
  17beta-estradiol + reduced [NADPH--hemoprotein reductase] + O2 => 6alpha-hydroxy-17beta-estradiol + oxidized [NADPH--hemoprotein reductase] + H2O + H(+) [RHEA:47284]
  17beta-estradiol + reduced [NADPH--hemoprotein reductase] + O2 => 7alpha-hydroxy-17beta-estradiol + oxidized [NADPH--hemoprotein reductase] + H2O + H(+) [RHEA:47288]
  17beta-estradiol + reduced [NADPH--hemoprotein reductase] + O2 => 15alpha-hydroxy-17beta-estradiol + oxidized [NADPH--hemoprotein reductase] + H2O + H(+) [RHEA:47276]
  (5Z,8Z,11Z)-eicosatrienoate + reduced [NADPH--hemoprotein reductase] + O2 => 19-hydroxy-(5Z,8Z,11Z)-eicosatrienoate + oxidized [NADPH--hemoprotein reductase] + H2O + H(+) [RHEA:50076]
  (5Z,8Z,11Z,14Z)-eicosatetraenoate + reduced [NADPH--hemoprotein reductase] + O2 => 16-hydroxy-(5Z,8Z,11Z,14Z)-eicosatetraenoate + oxidized [NADPH--hemoprotein reductase] + H2O + H(+) [RHEA:49972]
  (5Z,8Z,11Z,14Z)-eicosatetraenoate + reduced [NADPH--hemoprotein reductase] + O2 => 17-hydroxy-(5Z,8Z,11Z,14Z)-eicosatetraenoate + oxidized [NADPH--hemoprotein reductase] + H2O + H(+) [RHEA:49968]
  (5Z,8Z,11Z,14Z)-eicosatetraenoate + reduced [NADPH--hemoprotein reductase] + O2 => 18-hydroxy-(5Z,8Z,11Z,14Z)-eicosatetraenoate + oxidized [NADPH--hemoprotein reductase] + H2O + H(+) [RHEA:39811]
  (5Z,8Z,11Z,14Z)-eicosatetraenoate + reduced [NADPH--hemoprotein reductase] + O2 => 19-hydroxy-(5Z,8Z,11Z,14Z)-eicosatetraenoate + oxidized [NADPH--hemoprotein reductase] + H2O + H(+) [RHEA:39759]
  (5Z,8Z,11Z,14Z,17Z)-eicosapentaenoate + reduced [NADPH--hemoprotein reductase] + O2 => 19-hydroxy-(5Z,8Z,11Z,14Z,17Z)-eicosapentaenoate + oxidized [NADPH--hemoprotein reductase] + H2O + H(+) [RHEA:39787]
  (5Z,8Z,11Z,14Z)-eicosatetraenoate + reduced [NADPH--hemoprotein reductase] + O2 => (8R,9S)-epoxy-(5Z,11Z,14Z)-eicosatrienoate + oxidized [NADPH--hemoprotein reductase] + H2O + H(+) [RHEA:49884]
  (5Z,8Z,11Z,14Z)-eicosatetraenoate + reduced [NADPH--hemoprotein reductase] + O2 => (11R,12S)-epoxy-(5Z,8Z,14Z)-eicosatrienoate + oxidized [NADPH--hemoprotein reductase] + H2O + H(+) [RHEA:49880]
  (5Z,8Z,11Z,14Z)-eicosatetraenoate + reduced [NADPH--hemoprotein reductase] + O2 => (14S,15R)-epoxy-(5Z,8Z,11Z)-eicosatrienoate + oxidized [NADPH--hemoprotein reductase] + H2O + H(+) [RHEA:49856]
  (5Z,8Z,11Z,14Z)-eicosatetraenoate + reduced [NADPH--hemoprotein reductase] + O2 => (14R,15S)-epoxy-(5Z,8Z,11Z)-eicosatrienoate + oxidized [NADPH--hemoprotein reductase] + H2O + H(+) [RHEA:49860]
  (5Z,8Z,11Z,14Z,17Z)-eicosapentaenoate + reduced [NADPH--hemoprotein reductase] + O2 => (17R,18S)-epoxy-(5Z,8Z,11Z,14Z)-eicosatetraenoate + oxidized [NADPH--hemoprotein reductase] + H2O + H(+) [RHEA:39779]
  (4Z,7Z,10Z,13Z,16Z,19Z)-docosahexaenoate + reduced [NADPH--hemoprotein reductase] + O2 => (19S,20R)-epoxy-(4Z,7Z,10Z,13Z,16Z)-docosapentaenoate + oxidized [NADPH--hemoprotein reductase] + H2O + H(+) [RHEA:52124]
  (4Z,7Z,10Z,13Z,16Z,19Z)-docosahexaenoate + reduced [NADPH--hemoprotein reductase] + O2 => (19R,20S)-epoxy-(4Z,7Z,10Z,13Z,16Z)-docosapentaenoate + oxidized [NADPH--hemoprotein reductase] + H2O + H(+) [RHEA:52120]
  all-trans-retinol + reduced [NADPH--hemoprotein reductase] + O2 => all-trans-retinal + oxidized [NADPH--hemoprotein reductase] + 2 H2O + H(+) [RHEA:42092]
  all-trans-retinal + reduced [NADPH--hemoprotein reductase] + O2 => all-trans-retinoate + oxidized [NADPH--hemoprotein reductase] + H2O + 2 H(+) [RHEA:42088]
  (13S)-hydroperoxy-(9Z,11E)-octadecadienoate => 13-oxo-(9Z,11E)-octadecadienoate + H2O [RHEA:48716]
  (12S)-hydroperoxy-(5Z,8Z,10E,14Z)-eicosatetraenoate => 12-oxo-(5Z,8Z,10E,14Z)-eicosatetraenoate + H2O [RHEA:37947]
  (15S)-hydroperoxy-(5Z,8Z,11Z,13E)-eicosatetraenoate => 15-oxo-(5Z,8Z,11Z,13E)-eicosatetraenoate + H2O [RHEA:48636]
  (5S)-hydroperoxy-(6E,8Z,11Z,14Z)-eicosatetraenoate => 5-oxo-(6E,8Z,11Z,14Z)-eicosatetraenoate + H2O [RHEA:48632]
  Cofactors: heme
  Location: Endoplasmic reticulum membrane; Peripheral membrane protein. Mitochondrion inner membrane; Peripheral membrane protein. Microsome membrane; Peripheral membrane protein. Cytoplasm
  Evidence for the pathway: by similarity
Member: Cytochrome P450 2E1, gene CYP2E1, UniProt P33266, EC 1.14.14.1, 1.14.13.n7
  an organic molecule + reduced [NADPH--hemoprotein reductase] + O2 => an alcohol + oxidized [NADPH--hemoprotein reductase] + H2O + H(+) [RHEA:17149]
  (5Z,8Z,11Z)-eicosatrienoate + reduced [NADPH--hemoprotein reductase] + O2 => 19-hydroxy-(5Z,8Z,11Z)-eicosatrienoate + oxidized [NADPH--hemoprotein reductase] + H2O + H(+) [RHEA:50076]
  (5Z,8Z,11Z,14Z,17Z)-eicosapentaenoate + reduced [NADPH--hemoprotein reductase] + O2 => 19-hydroxy-(5Z,8Z,11Z,14Z,17Z)-eicosapentaenoate + oxidized [NADPH--hemoprotein reductase] + H2O + H(+) [RHEA:39787]
  (4Z,7Z,10Z,13Z,16Z,19Z)-docosahexaenoate + reduced [NADPH--hemoprotein reductase] + O2 => 21-hydroxy-(4Z,7Z,10Z,13Z,16Z,19Z)-docosahexaenoate + oxidized [NADPH--hemoprotein reductase] + H2O + H(+) [RHEA:50088]
  dodecanoate + reduced [NADPH--hemoprotein reductase] + O2 => 11-hydroxydodecanoate + oxidized [NADPH--hemoprotein reductase] + H2O + H(+) [RHEA:39751]
  tetradecanoate + reduced [NADPH--hemoprotein reductase] + O2 => 13-hydroxytetradecanoate + oxidized [NADPH--hemoprotein reductase] + H2O + H(+) [RHEA:50096]
  4-nitrophenol + NADPH + O2 + H(+) => 4-nitrocatechol + NADP(+) + H2O [RHEA:26205]
  Cofactors: heme
  Regulation: The omega-1 hydroxylase activity is stimulated by cytochrome b5.
  Location: Endoplasmic reticulum membrane; Peripheral membrane protein. Microsome membrane; Peripheral membrane protein. Mitochondrion inner membrane; Peripheral membrane protein
  Function: A cytochrome P450 monooxygenase involved in the metabolism of fatty acids. Mechanistically, uses molecular oxygen inserting one oxygen atom into a substrate, and reducing the second into a water molecule, with two electrons provided by NADPH via cytochrome P450 reductase (NADPH--hemoprotein reductase). Catalyzes the hydroxylation of carbon-hydrogen bonds. Hydroxylates fatty acids specifically at the omega-1 position displaying the highest catalytic activity for saturated fatty acids. May be involved in the oxidative metabolism of xenobiotics.
  Evidence for the pathway: by similarity
Member: Fatty acid 2-hydroxylase, gene FA2H, UniProt Q4R4P4, EC 1.14.18.-
  a 1,2-saturated fatty acid + 2 Fe(II)-[cytochrome b5] + O2 + 2 H(+) => a (R)-2-hydroxy fatty acid + 2 Fe(III)-[cytochrome b5] + H2O [RHEA:38855]
  hexadecanoate + 2 Fe(II)-[cytochrome b5] + O2 + 2 H(+) => (R)-2-hydroxyhexadecanoate + 2 Fe(III)-[cytochrome b5] + H2O [RHEA:38551]
  octadecanoate + 2 Fe(II)-[cytochrome b5] + O2 + 2 H(+) => (R)-2-hydroxyoctadecanoate + 2 Fe(III)-[cytochrome b5] + H2O [RHEA:39815]
  docosanoate + 2 Fe(II)-[cytochrome b5] + O2 + 2 H(+) => 2-hydroxydocosanoate + 2 Fe(III)-[cytochrome b5] + H2O [RHEA:39819]
  tetracosanoate + 2 Fe(II)-[cytochrome b5] + O2 + 2 H(+) => (R)-2-hydroxytetracosanoate + 2 Fe(III)-[cytochrome b5] + H2O [RHEA:38559]
  Cofactors: Zn(2+)
  Location: Endoplasmic reticulum membrane; Multi-pass membrane protein. Microsome membrane; Multi-pass membrane protein
  Evidence for the pathway: by similarity
